Relations of Homo sapiens KLHL9 in Comparative Toxicogenomics Database, through Pathway Commons
Pathway Commons computed the links between genes from records about chemicals. Many just mean that two genes share a chemical or a treatment in the cited papers.

KLHL9 has its expression controlled by INS [PMID 28628672].
KLHL9 is affected by (-)-epigallocatechin 3-gallate [PMID 22079256]; 2-methylcholine [PMID 21179406]; 2-palmitoylglycerol [PMID 37199045]; 3-isobutyl-1-methyl-7H-xanthine [PMID 28628672]; CGP 52608 [PMID 28238834]; Copper [PMID 20971185]; Selenium [PMID 19244175]; Vitamin E [PMID 19244175]; all-trans-retinoic acid [PMID 23724009]; antimycin A [PMID 33512557]; aristolochic acid A [PMID 33212167]; avobenzone [PMID 31016361]; bisphenol A [PMID 28628672]; cadmium atom [PMID 35301059]; caffeine [PMID 35688186]; cobalt dichloride [PMID 19320972]; crocidolite asbestos [PMID 29626692]; dexamethasone [PMID 28628672]; dicrotophos [PMID 28302478]; hydralazine [PMID 17183730]; indometacin [PMID 28628672]; methylmercury chloride [PMID 28001369]; potassium chromate [PMID 22079256]; quercetin [PMID 21632981]; rotenone [PMID 33512557].
KLHL9 is affected by tebufenpyrad [PMID 33512557]; temozolomide [PMID 31758290]; urethane [PMID 28818685]; valproic acid [PMID 17183730, 25979313].
KLHL9 is in a complex with RORA.